# BRCC ubiquitin ligase complex
Organism: Mus musculus
Complex Portal accession: CPX-972
Also called: Brca1-Brca2- containing complex.

A Ubc5-dependent E3 ubiquitin ligase complex involved in DNA repair, potentially by regulating factors involved in the process. It has a defined substrate specificity, with a strong preference for the nucleosome core histones H2A, H2B, H3 and H4. It co-localizes with and efficiently ubiquitylates, the histone variant H2AX at sites of DNA damage.

Properties: After treatment with DNA damaging agents, Brca1 is phosphorylated and there is an increased association with Rad51, linking the complex to DNA damage repair. The Rad51 subunit is more weakly associated with Brcc than are other core subunits.

Gene Ontology: cellular response to ionizing radiation (GO:0071479); ubiquitin protein ligase activity (GO:0061630); nucleus (GO:0005634); regulation of DNA damage checkpoint (GO:2000001); nuclear ubiquitin ligase complex (GO:0000152)

Components:
- Bard1 (BRCA1-associated RING domain protein 1, UniProt O70445)
- Brcc3 (Lys-63-specific deubiquitinase BRCC36, UniProt P46737)
- Brca1 (Breast cancer type 1 susceptibility protein homolog, UniProt P48754)
- Brca2 (Breast cancer type 2 susceptibility protein homolog, UniProt P97929)
- Rad51 (DNA repair protein RAD51 homolog 1, UniProt Q08297)
- Babam2 (BRISC and BRCA1-A complex member 2, UniProt Q8K3W0)

EC: 2.3.2.27, 3.4.19.12
Evidence: biological system reconstruction evidence based on inference from background scientific knowledge used in manual assertion (ECO:0005547)
References: PMID 16707425, PMID 12485996, PMID 24832651, PMID 14636569, PMID 12442171